# Ppara (peroxisome proliferator activated receptor alpha)

Organism: Rattus norvegicus
Source: PhosphoSitePlus regulatory sites

Modified sites with a known effect (5):
- S110 phosphorylation: RICGDKAsGYHYGVH | domain zf-C4 | function: activity, induced | process: transcription, altered | PMID 16042408
- T129 phosphorylation: CKGFFRRtIRLKLAY | domain zf-C4 | function: activity, induced; molecular association, regulation; intracellular localization | process: transcription, induced; transcription, altered | protein binding: RXRA (induced) | other binding: DNA (induced) | PMID 16042408; 22091731
- S142 phosphorylation: AYDKCDRsCKIQKKN | domain zf-C4 | function: activity, induced | process: transcription, altered | PMID 16042408
- S163 phosphorylation: CRFHKCLsVGMSHNA | domain zf-C4 | function: intracellular localization | process: transcription, induced | PMID 22091731
- S179 phosphorylation: RFGRMPRsEKAKLKA | function: activity, induced; molecular association, regulation | process: transcription, altered | protein binding: RXRA (induced) | PMID 16042408

Protein type: DNA-binding; Nuclear receptor; UBIQUITIN LIGASE
UniProt: P37230
